Pathway figure: Urine Metabolomic Analysis Identifies Potential Biomarkers and Pathogenic Pathways in Kidney Cancer
Paper: Urine Metabolomic Analysis Identifies Potential Biomarkers and Pathogenic Pathways in Kidney Cancer. Kyoungmi Kim, et al. OMICS. 2011 May;15(5):293-303. PMC3125558, F7

Caption: KEGG pathway diagrams containing significantly altered metabolites. Significant urinary metabolites are shown on KEGG pathway diagrams with direction of change indicated. For completeness, identified metabolites with nonsignificant changes are also shown. Gray circles represent unobserved metabolites in this study, but in the KEGG pathway libraries. (a) Nicotinate and nicotinamide metabolism. (b) Benzoate degradation via hydroxylation. (c) Alanine, aspartate, and glutamate metabolism.
